Pathway figure: Mechanistic illustration of IL12@NAM for promoting CD8+ T cell activation while reducing exhuastion in the TME
Paper: PMC13304824
